ZNF107 (Homo sapiens): relations recorded in Comparative Toxicogenomics Database

ZNF107 is affected by N(alpha)-methyl-L-tryptophan [PMID 31054353]; avobenzone [PMID 31016361]; benzo[a]pyrene [PMID 20498004]; benzo[a]pyrene diol epoxide I [PMID 20382639]; cadmium atom [PMID 23369406]; calcitriol [PMID 26485663]; cisplatin [PMID 27392435]; copper(II) sulfate [PMID 19549813]; crotonaldehyde [PMID 20471460]; cyclosporin A [PMID 25562108]; ethyl methanesulfonate [PMID 23649840]; formaldehyde [PMID 20655997]; lead(0) [PMID 28903495]; methyl methanesulfonate [PMID 23649840]; silicon dioxide [PMID 25895662]; valproic acid [PMID 25979313, 28001369].